RHEA:14065: myo-inosose-2 dehydratase

Enzyme classification: EC 4.2.1.44, myo-inosose-2 dehydratase
Equation: scyllo-inosose = 3D-3,5/4-trihydroxycyclohexane-1,2-dione + H2O
Left side:
- scyllo-inosose [myo-2-inosose]: CHEBI:17811; formula C6H10O6, charge 0; SMILES O=C1[C@@H](O)[C@H](O)[C@@H](O)[C@H](O)[C@H]1O
Right side:
- 3D-3,5/4-trihydroxycyclohexane-1,2-dione: CHEBI:28446; formula C6H8O5, charge 0; SMILES O=C1C[C@@H](O)[C@H](O)[C@@H](O)C1=O
- H2O [water]: CHEBI:15377; formula H2O, charge 0; SMILES O
Reaction SMILES (left to right): O=C1[C@@H](O)[C@H](O)[C@@H](O)[C@H](O)[C@H]1O>>O=C1C[C@@H](O)[C@H](O)[C@@H](O)C1=O.[H]O[H]
Status: approved, chemically balanced.
Gene Ontology function: GO:0050114 myo-inosose-2 dehydratase activity
Cross-references: MetaCyc MYO-INOSOSE-2-DEHYDRATASE-RXN; KEGG R02782

Enzymes curated in Swiss-Prot (38 proteins, 37 organisms):
- Bacillus subtilis (strain 168): iolE, Inosose dehydratase (P42416; experimental; PMID:14993306)
- Bacillus anthracis: iolE, Inosose dehydratase (Q6HYJ1; by sequence model)
- Bacillus anthracis (strain CDC 684 / NRRL 3495): iolE, Inosose dehydratase (C3LHY0; by sequence model)
- Bacillus cereus (strain 03BB102): iolE, Inosose dehydratase (C1EVJ4; by sequence model)
- Bacillus cereus (strain AH820): iolE, Inosose dehydratase (B7JPM4; by sequence model)
- Bacillus cereus (strain ZK / E33L): iolE2, Inosose dehydratase 2 (Q4V1F4; by sequence model); iolE1, Inosose dehydratase 1 (Q63B72; by sequence model)
- Bacillus licheniformis (strain ATCC 14580 / DSM 13 / JCM 2505 / CCUG 7422 / NBRC 12200 / NCIMB 9375 / NCTC 10341 / NRRL NRS-1264 / Gibson 46): iolE, Inosose dehydratase (Q65D04; by sequence model)
- Bacillus thuringiensis (strain Al Hakam): iolE, Inosose dehydratase (A0REB7; by sequence model)
- Bacillus thuringiensis subsp. konkukian (strain 97-27): iolE, Inosose dehydratase (Q6HIK1; by sequence model)
- Bacillus velezensis (strain DSM 23117 / BGSC 10A6 / LMG 26770 / FZB42) (Bacillus amyloliquefaciens subsp. plantarum): iolE, Inosose dehydratase (A7ZAH7; by sequence model)
- Clostridium beijerinckii (strain ATCC 51743 / NCIMB 8052) (Clostridium acetobutylicum): iolE, Inosose dehydratase (A6M225; by sequence model)
- Clostridium botulinum (strain Alaska E43 / Type E3): iolE, Inosose dehydratase (B2V4K2; by sequence model)
- Clostridium botulinum (strain Eklund 17B / Type B): iolE, Inosose dehydratase (B2TJ88; by sequence model)
- Clostridium perfringens (strain 13 / Type A): iolE, Inosose dehydratase (Q8XP74; by sequence model)
- Clostridium perfringens (strain ATCC 13124 / DSM 756 / JCM 1290 / NCIMB 6125 / NCTC 8237 / Type A): iolE, Inosose dehydratase (Q0TUZ0; by sequence model)
- Clostridium tetani (strain Massachusetts / E88): iolE, Inosose dehydratase (Q898E6; by sequence model)
- Erwinia tasmaniensis (strain DSM 17950 / CFBP 7177 / CIP 109463 / NCPPB 4357 / Et1/99): iolE, Inosose dehydratase (B2VJP2; by sequence model)
- Geobacillus kaustophilus (strain HTA426): iolE, Inosose dehydratase (Q5KYR1; by sequence model)
- Geobacillus thermodenitrificans (strain NG80-2): iolE, Inosose dehydratase (A4IPB5; by sequence model)
- Glaesserella parasuis serovar 5 (strain SH0165) (Haemophilus parasuis): iolE, Inosose dehydratase (B8F6Y7; by sequence model)
- Halalkalibacterium halodurans (strain ATCC BAA-125 / DSM 18197 / FERM 7344 / JCM 9153 / C-125) (Bacillus halodurans): iolE, Inosose dehydratase (Q9KAH0; by sequence model)
- Histophilus somni (strain 129Pt) (Haemophilus somnus): iolE, Inosose dehydratase (Q0I5A5; by sequence model)
- Histophilus somni (strain 2336) (Haemophilus somnus): iolE, Inosose dehydratase (B0URJ9; by sequence model)
- Klebsiella pneumoniae subsp. pneumoniae (strain ATCC 700721 / MGH 78578): iolE, Inosose dehydratase (A6THJ4; by sequence model)
- Klebsiella variicola (strain 342) (Klebsiella pneumoniae): iolE, Inosose dehydratase (B5Y2S3; by sequence model)
- Lacticaseibacillus casei (Lactobacillus casei): iolE, Inosose dehydratase (A5YBJ9; by sequence model)
- Lacticaseibacillus casei (strain BL23) (Lactobacillus casei): iolE, Inosose dehydratase (B3W8L5; by sequence model)
- Lactiplantibacillus plantarum (strain ATCC BAA-793 / NCIMB 8826 / WCFS1) (Lactobacillus plantarum): iolE, Inosose dehydratase (Q88S37; by sequence model)
- Mesomycoplasma hyopneumoniae (strain 232) (Mycoplasma hyopneumoniae): iolE, Inosose dehydratase (Q601Q3; by sequence model)
- Mesomycoplasma hyopneumoniae (strain 7448) (Mycoplasma hyopneumoniae): iolE, Inosose dehydratase (Q4A8D5; by sequence model)
- Mesomycoplasma hyopneumoniae (strain J / ATCC 25934 / NCTC 10110) (Mycoplasma hyopneumoniae): iolE, Inosose dehydratase (Q4AAA6; by sequence model)
- Salmonella agona (strain SL483): iolE, Inosose dehydratase (B5F3F3; by sequence model)
- Salmonella paratyphi B (strain ATCC BAA-1250 / SPB7): iolE, Inosose dehydratase (A9N563; by sequence model)
- Salmonella typhimurium (strain LT2 / SGSC1412 / ATCC 700720): iolE, Inosose dehydratase (Q8ZK58; by sequence model)
- Serratia proteamaculans (strain 568): iolE, Inosose dehydratase (A8GKV9; by sequence model)
- Shouchella clausii (strain KSM-K16) (Alkalihalobacillus clausii): iolE, Inosose dehydratase (Q5WKY7; by sequence model)
- Yersinia enterocolitica serotype O:8 / biotype 1B (strain NCTC 13174 / 8081): iolE, Inosose dehydratase (A1JSK6; by sequence model)

Literature: PMID:20133360, PMID:14993306, PMID:17151471
